Clavulanate-9-aldehyde (cpd04064) in ModelSEED biochemistry

formula C8H6NO5, charge -1, mass 196.0; SMILES O=C/C=C1\O[C@@H]2CC(=O)N2[C@H]1C(=O)[O-]; InChIKey NABDJFSYSZIMMH-PBFISZAISA-M

Synonyms: (2R,3Z,5R)-7-oxo-3-(2-oxoethylidene)-4-oxa-1-azabicyclo[3.2.0]heptane-2-carboxylate; (3R,5R)-clavaldehyde(1-)

KEGG C06661; ChEBI 78625

Formed in:
- Clavaminate => Clavulanate-9-aldehyde (rxn03767)
- Clavulanate => 2 H+ + Clavulanate-9-aldehyde (rxn03768)
Consumed in:
- NADPH + H+ + Clavulanate-9-aldehyde <=> NADP + Clavulanate (rxn14321)